Relations of Homo sapiens (+)-alpha-pinene in Recon X, through Pathway Commons
These relations were computed from reaction records, so a cited paper may support only one of the underlying steps.

(+)-alpha-pinene is used to produce alpha-pinene oxide [PMID 11950794, 11996015].